Organism: Streptococcus dysgalactiae subsp. equisimilis GGS_124
Source: RegPrecise 3
Regulator type: RNA regulatory element
Size: 1 genes in 1 operons
Method: comparative genomics reconstruction; positions are relative to the first gene's start codon

Regulated operons:
Operon atcL
  Element: TTATTATATCAAGGG... at -156 (score 70.6)
  atcL (SDEG_0641): Calcium-transporting ATPase (EC 3.6.3.8)

Regulon: yybP-ykoY regulon
Regulator family: RF00080
Regulog: yybP-ykoY - Streptococcaceae
